A biochemical reaction

[Equation]
Nucleoside triphosphate + Gentamicin <=> Diphosphate + 2''-Nucleotidylgentamicin

[Compounds]
- Diphosphate (C00013, H4P2O7)
- Nucleoside triphosphate (C00201, C5H12O13P3R)
- Gentamicin (C00505)
- 2''-Nucleotidylgentamicin (C03565)

Name of this reaction: NTP:gentamicin 2''-nucleotidyltransferase
KEGG reaction R02432

[Enzymes]
- gentamicin 2''-nucleotidyltransferase (EC 2.7.7.46)

[Comment]
- general reaction
